FucR regulon
Bacteroides thetaiotaomicron VPI-5482, RegPrecise 3

Biological process: Fucose utilization
Effector: Fucose
Regulator family: GntR/Others
Regulator locus tag: BT1272
Regulog: FucR - Bacteroidaceae
Regulator type: Transcription factor
Regulation mode: repressor
Size: 6 genes in 1 operons
Method: comparative genomics reconstruction; positions are relative to the first gene's start codon

Regulated operons:
- fucR-fucI-fucA-fucK-fucU-fucP. Site: CTTTGCAACAGCATAGCTCAGCACAG at -45 (score 6.4). Genes: fucR (BT1272): Transcriptional regulator of fucose utilization, GntR family; fucI (BT1273): L-fucose isomerase (EC 5.3.1.25); fucA (BT1274): L-fuculose phosphate aldolase (EC 4.1.2.17); fucK (BT1275): L-fuculokinase (EC 2.7.1.51); fucU (BT1276): Possible alternative L-fucose mutarotase; fucP (BT1277): L-fucose permease.
